# rlmM

Organism: Escherichia coli K-12 MG1655
Source: RegulonDB 14.5
Location: 2940143-2941243, reverse strand
Promoter sequences: the transcription start is the capital letter

Genes in order:
1. rlmM (b2806): 23S rRNA 2'-O-ribose C2498 methyltransferase

Transcription units:
- rlmM; activated by Nac. Weak evidence, PMID 31964733.
